EC 3.1.1.13, sterol esterase (SABIO-RK enzyme)
Other names: cholesterase; steryl-ester acylhydrolase; cholesterol esterase; cholesteryl ester synthase; triterpenol esterase; cholesteryl esterase; cholesteryl ester hydrolase; sterol ester hydrolase; cholesterol ester hydrolase; acylcholesterol lipase
Class: Hydrolases > Acting on ester bonds > Carboxylic ester hydrolases

Reactions measured:
- H2O + Cholesterol ester <-> Carboxylate + Cholesterol
- H2O + Steryl ester <-> Fatty acid + Sterol
- H2O + Cholesteryl oleate <-> Cholesterol + Oleate
- H2O + Trioleoylglycerol <-> Oleate + Dioleoylglycerol
- H2O + Cholesteryl linoleate <-> Cholesterol + Linoleate
- H2O + Cholesteryl stearate <-> Cholesterol + Stearate
- H2O + Cholesteryl palmitate <-> Cholesterol + Palmitate
- H2O + Cholesteryl myristate <-> Cholesterol + Myristic acid
- H2O + Cholesteryl acetate <-> Acetate + Cholesterol
- H2O + p-Nitrophenyl palmitate <-> Palmitate + p-Nitrophenol
- H2O + p-Nitrophenyl myristate <-> Myristic acid + p-Nitrophenol
- H2O + p-Nitrophenyl laurate <-> Dodecanoate + p-Nitrophenol